Serum paraoxonase/arylesterase 2 (gene PON2, UniProt Q15165, HMDBP00092, locus 7q21.3); also called A-esterase 2, Aromatic esterase 2, PON 2, Serum aryldialkylphosphatase 2, SubName: cDNA FLJ78444, highly similar to Homo sapiens paraoxonase 2, transcript variant 1, mRNA

Organism: Homo sapiens
Type: enzyme
EC: 3.1.1.2, 3.1.1.81
Location: Cytoplasmic; Peripheral membrane protein; Membrane
General function: Involved in arylesterase activity
Specific function: Capable of hydrolyzing lactones and a number of aromatic carboxylic acid esters. Has antioxidant activity. Is not associated with high density lipoprotein. Prevents LDL lipid peroxidation, reverses the oxidation of mildly oxidized LDL, and inhibits the ability of MM-LDL to induce monocyte chemotaxis.
Domains: Arylesterase (PF01731)

Reactions:
A phenyl acetate + Water = a phenol + Acetic acid (experimental data)
An N-acyl-L-homoserine lactone + Water = an N-acyl-L-homoserine (experimental data)
reaction R05421 (experimental data)
reaction R05548 (experimental data)
reaction R06893 (experimental data)

Associated metabolites:
Phenol; Propyl alcohol; 1-Butanol; Isobutanol; 1-Pentanol; 1-Hexanol; Isopropyl alcohol; Acetic acid; 4-Nitrophenol; Parathion; Diethylthiophosphate; Water; Hydroquinone; Paraoxon; Diethylphosphate; 4-Hydroxyphenyl acetate

Gene Ontology:
Biological process: aromatic compound catabolic process; response to oxidative stress
Cellular component: extracellular region; lysosome; nucleus; plasma membrane; mitochondrion
Component: extracellular region
Function: catalytic activity; arylesterase activity; carboxylesterase activity; hydrolase activity; hydrolase activity, acting on ester bonds
Molecular function: identical protein binding; metal ion binding; arylesterase activity

References:
PMID 19159218, PMID 14702039, PMID 15489334, PMID 12690205, PMID 12853948, PMID 8661009, PMID 15772423, PMID 9714608, PMID 11579088, PMID 9329371, PMID 9443862